Reaction: S-adenosyl-L-methionine:licodione 2'-O-methyltransferase
KEGG reaction R03623

## Equation
S-Adenosyl-L-methionine + Licodione <=> S-Adenosyl-L-homocysteine + 2'-O-Methyllicodione

## Compounds
  S-Adenosyl-L-methionine (C00019, C15H22N6O5S)
  S-Adenosyl-L-homocysteine (C00021, C14H20N6O5S)
  Licodione (C01592, C15H12O5)
  2'-O-Methyllicodione (C02922, C16H14O5)

## Substrate-product pairs
  S-Adenosyl-L-methionine / S-Adenosyl-L-homocysteine (RC00003)
  Licodione / 2'-O-Methyllicodione (RC00392)

## Enzymes
  licodione 2'-O-methyltransferase (EC 2.1.1.65)

## Cross-references
  RHEA: 18524
